Reaction: 2 Hexacyanoferrate(III) + L-Phenyllactate <-> Phenylpyruvate + 2 Hexacyanoferrate(II) (SABIO-RK)

Saccharomyces cerevisiae: L-lactate dehydrogenase (cytochrome) (EC 1.1.2.3), CYB2 (P00175). Source: Kinetic and Crystallographic Studies on the Active Site Arg289Lys Mutant of Flavocytochrome b2 (Yeast L-Lactate Dehydrogenase) (PMID 10727218).
  - Hexacyanoferrate(III) + L-Phenyllactate => Hexacyanoferrate(II) + Phenylpyruvate
  values for mutant R289K, pH 7.0, 30.0 °C: Km(L-Phenyllactate) 0.00143 M, kcat(L-Phenyllactate) 6 s^-1, kcat/Km(L-Phenyllactate) 4200 M^-1 s^-1